A glycan

## Properties
  Mass: 1247
  Composition: (Neu5Gc)4

Name of this glycan: PSGP, polysialoglycoprotein
KEGG glycan G05570
Also called: (Neu5Gc)4

## Cross-references
  CCSD
  GlyTouCan: G58669KE
  JCGGDB: JCGG-STR011766
